# C1b-C1c:*-O1a:C1a+C1z-C1a+C1z; C2x-C1y:*-O2x:C1x+C2x-C1x+C1y; C2x-C1y:*-O2x:C1z+C2x-C1z+C1y
KEGG reaction class RC02026 (atom-type changes at the reaction centre, the different atoms and the matched atoms)

## Substrate-product pairs
- Tabersonine / Horhammericine

## Reactions
- Tabersonine <=> Horhammericine (R05868)

## Pathways
- Indole alkaloid biosynthesis (rn00901)
